Cell cycle regulation by PVT1 influenced signaling pathways (abb
Exploring the oncogenic mechanism of plasmacytoma variant translocation 1 (PVT1) gene in solid cancers; emphasis on microRNA regulation pathways. Mojtaba Zehtabi, et al. Cancer Cell Int. 2026;26(NA). PMC12922264, F4

Cell cycle regulation by PVT1 influenced signaling pathways (abb. PVT1, Plasmacytoma variant translocation 1; MYC, Cellular myelocytomatosis oncogene; MEF2C, myocyte enhancer factor 2 C; GOLPH3, Golgi phosphoprotein 3; HEY2, Hairy/enhancer-of-split related with YRPW motif protein 2; Wnt, Wingless-related integration site; Hes1, Hairy and enhancer of split 1; PI3K, Phosphoinositide 3-kinases; AKT, serine/threonine kinase 1)

Candidate Homo sapiens genes, from OCR of the figure and alias matching: PVT1, MYC, NOTCH2, GOLPH3, MEF2C, HEY2, HES1
